Curated chemical-gene interactions, Comparative Toxicogenomics Database
Organism: Homo sapiens

The compound results in increased activity of protein:
- NR1I3 (PMID 28927721)

Interactions in context:
- Dihydrotestosterone inhibits the reaction [the compound results in increased activity of AR protein] (PMID 15064155)
- the compound binds to and results in increased activity of NR1I2 protein (PMID 21115097)

Compound: ethofenprox (MeSH C076840)
